Complex: CASP8-CHUK-IKBKB-MALT1-BCL10 complex
Species: Homo sapiens
Database: CORUM
Description: TCR (T cell receptor) stimulation induced caspase-8 to associate with the Bcl10-MALT1 complex followed by recruitment of IKK. Caspase-8 emerges both as a pivotal molecule for death-receptor signaling and as a selective signal transducer for NF-kappaB during the early genetic response to an antigen.
Functions: regulation of canonical NF-kappaB signal transduction
Cell line: Jurkat A3 or I9.2 cells
Purification: coimmunoprecipitation
Reference: PMID 15746428

Subunits (5):
- MALT1 (MALT1 paracaspase): Mucosa-associated lymphoid tissue lymphoma translocation protein 1
- BCL10 (BCL10 immune signaling adaptor): B-cell lymphoma/leukemia 10
- IKBKB (inhibitor of nuclear factor kappa B kinase subunit beta): Inhibitor of nuclear factor kappa-B kinase subunit beta
- CASP8 (caspase 8): Caspase-8
- CHUK (component of inhibitor of nuclear factor kappa B kinase complex): Inhibitor of nuclear factor kappa-B kinase subunit alpha
